Photoperiodic flowering in Arabidopsis, a long-day plant, and in rice, a short-day plant
Circadian Clock Components Offer Targets for Crop Domestication and Improvement. C. Robertson McClung. Genes (Basel). 2021 Mar;12(3):374. PMC7999361, Figure 2

Regulation of photoperiodic flowering in Arabidopsis, a long-day plant, and in rice, a short-day plant. Upper panel. In Arabidopsis, CO is a central activator of flowering time, inducing expression of FT. FT protein acts as florigen, traveling from the leaf vasculature to the shoot apical meristem where it, together with FD, induces expression of the FLORAL MERISTEM IDENTITY (FMI) genes. CO transcription is repressed by the CDF proteins, which in long days are targeted for proteolytic degradation by the LOV/KELCH/F-BOX protein FKF1 complexed with GI. CO transcription is also independently activated by light-activated CIB proteins. In long days light signaling stabilizes CO protein through inhibition of proteolytic degradation of CO, which in short days is ubiquitylated by the E3 ubiquitin ligase COP1. CO protein is also stabilized through interaction with the PRRs during the day, when they are maximally abundant. Please consult the main text for further details. Middle panel. In rice in inductive short days the OsGI/Hd1 (OsCO) pathway activates expression of Hd3a (OsFT). Hd3a expression is also activated by Ehd1 in a distinct pathway not found in Arabidopsis. Black indicates strong regulation and gray weak regulation. Please consult the main text for further details. Lower panel. In rice in non-inductive long days light signaling through PHYB converts Hd1 into a transcriptional repressor of Hd3a. Light signaling also induces Ghd7 which encodes a repressor of Ehd1 expression. Similarly, OsPRR37 represses Ehd1 and Hda3 expression. Black indicates strong regulation and gray weak regulation. Please consult the main text for further details.

Possible Homo sapiens genes, matched automatically to the figure's text: CRY1, CRY2, COP1, EHD1
